E2F1 (E2F transcription factor 1)
Signalling relations curated in SPIKE. Organism: Homo sapiens.

Member of: pRB*/E2F1/DP1*/SWI/SNF/HDAC1 (complex); E2F transcriptional activators (family); E2F1/DP1* (complex); E2F1/DP1*/PCAF (complex); E2F1-3 (family); E2F1-DP1 (complex); E2Fs/E2Fs inhibitors (family); Rb:E2F1 (complex)
Upstream: E2F7 inhibits (-) E2F1 by transcription regulation. Generated from Curie catalysis cre989 and reaction () [Calzone 2008, PMID 18319725]
Upstream: ATAD2 activates (+) E2F1 by mrna stability [Zou 2007, PMID 17998543]
Upstream: E2F6 activates (+) E2F1 by transcription regulation. Generated from Curie catalysis cre1005 and reaction () [Calzone 2008, PMID 18319725]
Upstream: E2F4 activates (+) E2F1 by transcription regulation. CDTYPE:UNKNOWN_TRANSITION
CELLDESIGNER_TYPE: TRANSCRIPTIONGenerated from Curie catalysis cre1115 and reaction (re1115) [Calzone 2008, PMID 18319725]
Upstream: E2F1 activates (+) E2F1 by transcription regulation. CDTYPE:UNKNOWN_TRANSITION
CELLDESIGNER_TYPE: TRANSCRIPTIONGenerated from Curie catalysis cre939 and reaction (re939) [Calzone 2008, PMID 18319725]
Upstream: HDAC1 activates (+) E2F1. E2F1 deacetylated by pRB/HDACPMID: 15126619Deacetylation by HDAC1PMID: 10753885 Generated from Curie catalysis re98_c_s19 and reaction () [Calzone 2008, PMID 18319725]
Upstream: MIR21 inhibits (-) E2F1. quantitative RT-PCR [Pan 2010, PMID 19906824]
Upstream: E2F2 activates (+) E2F1 by transcription regulation. Generated from Curie catalysis cre1029 and reaction () [Calzone 2008, PMID 18319725]
Upstream: E2F8 inhibits (-) E2F1 by transcription regulation. Generated from Curie catalysis cre1169 and reaction () [Calzone 2008, PMID 18319725]
Upstream: MIR106B inhibits (-) E2F1. Luciferase activity assay [Li 2009, PMID 19486339]
Upstream: MIR93 inhibits (-) E2F1. Luciferase activity assay [Li 2009, PMID 19486339]
Upstream: ATR activates (+) E2F1 by phosphorylation [Guo 2010, PMID 20413589]
Upstream: YWHAQ activates (+) E2F1 by physical interaction [Wang 2004, PMID 15494392]
Upstream: E2F3 activates (+) E2F1 by transcription regulation. Generated from Curie catalysis cre1063 and reaction () [Calzone 2008, PMID 18319725]
Upstream: TFIIH activates (+) E2F1. Phosphorylation at the Ser-403 in S phase by the TFIIH kinase targets E2F1 for its rapid ubiquitination and degradation through the ubiquitin-proteasome pathway.PMID: 15123636Phosphorylation at Ser-403 and Thr-433 by the basal TF TFHII triggers E2F1 degradation.PMID: 16213134 Generated from Curie catalysis re317_c_s631 and reaction (re317) [Calzone 2008, PMID 18319725] [Tsantoulis 2005, PMID 16213134] [Ianari 2004, PMID 15123636]
Upstream: MIR34A inhibits (-) E2F1 by mrna stability [Sylvestre 2007, PMID 17135249] [Wan 2011, PMID 21741842]
Upstream: CDKN2A inhibits (-) E2F1. p14ARF induce the degradation of E2F1, E2F2 and E2F3 via the proteasomePMID: 11274364 Generated from Curie catalysis re276_c_s428 and reaction () [Pollice 2008, PMID 18805416] [Calzone 2008, PMID 18319725] [Martelli 2001, PMID 11274364]
Upstream: MIR17HG inhibits (-) E2F1 by mrna stability [Sylvestre 2007, PMID 17135249] [Wan 2011, PMID 21741842]
Upstream: HIC1 inhibits (-) E2F1 by transcription regulation [Zhang 2009, PMID 19015639]
Upstream: RB1 inhibits (-) the regulation of CCNA2 by E2F1 by physical interaction, acting on E2F1 [Zhang 2001, PMID 11420730]
Upstream: PTEN activates (+) the regulation of RAD51 by E2F1 by transcription regulation, acting on E2F1 [Shen 2007, PMID 17218262]
Upstream: CCNA1 inhibits (-) E2F1 by transcription regulation [Hsieh 2002, PMID 11739724]
Upstream: ATM activates (+) E2F1 by phosphorylation [Lin 2001, PMID 11459832]
Upstream: NF-Y activates (+) E2F1 by transcription regulation [Hu 2000, PMID 10660616]
Upstream: E2F6 inhibits (-) E2F1 by transcription regulation [Oberley 2003, PMID 12909625] [Yang 2008, PMID 18562691]
Upstream: MIR20A inhibits (-) E2F1 by transcription regulation [Sylvestre 2007, PMID 17135249] [O'Donnell 2005, PMID 15944709]
Upstream: MIR17 inhibits (-) E2F1 [O'Donnell 2005, PMID 15944709]
Upstream: EGFR activates (+) the regulation of MYBL2 by E2F1 by transcription regulation, acting on E2F1 [Hanada 2006, PMID 16299810]
Upstream: MYC activates (+) E2F1 by transcription regulation [O'Donnell 2005, PMID 15944709]
Upstream: RB1 inhibits (-) E2F1 by physical interaction [P?tzer 2007, PMID 17488475]
Upstream: MCPH1 activates (+) the regulation of CHEK1 by E2F1 by transcription regulation, acting on E2F1 [Yang 2008, PMID 18660752]
Upstream: MCPH1 activates (+) the regulation of CASP7 by E2F1 by transcription regulation, acting on E2F1 [Yang 2008, PMID 18660752]
Upstream: MCPH1 activates (+) the regulation of TP73 by E2F1 by transcription regulation, acting on E2F1 [Yang 2008, PMID 18660752]
Upstream: MCPH1 activates (+) the regulation of APAF1 by E2F1 by physical interaction, acting on E2F1 [Yang 2008, PMID 18660752]
Upstream: MCPH1 activates (+) the regulation of BRCA1 by E2F1 by physical interaction, acting on E2F1 [Yang 2008, PMID 18660752]
Upstream: TOPBP1 inhibits (-) E2F1 by physical interaction [Yang 2008, PMID 18660752] [Liu 2003, PMID 12697828]
Upstream: CHEK2 activates (+) E2F1 by phosphorylation [Stevens 2003, PMID 12717439]
Upstream: E2F1-3 activates (+) E2F1 by transcription regulation [Kel AE 2001, PMID 11491305]
Downstream: E2F1 activates (+) SERPINE1 by transcription regulation. Generated from Curie catalysis cre986 and reaction () [Calzone 2008, PMID 18319725]
Downstream: E2F1 activates (+) RPL8 by transcription regulation. Generated from Curie catalysis cre984 and reaction () [Calzone 2008, PMID 18319725]
Downstream: E2F1 activates (+) CDCA4 by transcription regulation [Hayashi 2006, PMID 16984923]
Downstream: E2F1 activates (+) RPL32 by transcription regulation. Generated from Curie catalysis cre985 and reaction () [Calzone 2008, PMID 18319725]
Downstream: E2F1 activates (+) PTGS2 by transcription regulation. Generated from Curie catalysis cre977 and reaction () [Calzone 2008, PMID 18319725]
Downstream: E2F1 activates (+) RAD51AP1 by transcription regulation. CDTYPE:UNKNOWN_TRANSITION
CELLDESIGNER_TYPE: TRANSCRIPTIONGenerated from Curie catalysis cre978 and reaction () [Calzone 2008, PMID 18319725]
Downstream: E2F1 activates (+) RBBP4 by transcription regulation. CDTYPE:UNKNOWN_TRANSITION
CELLDESIGNER_TYPE: TRANSCRIPTIONGenerated from Curie catalysis cre979 and reaction () [Calzone 2008, PMID 18319725]
Downstream: E2F1 activates (+) FHIT by transcription regulation. Generated from Curie catalysis cre948 and reaction (re948) [Calzone 2008, PMID 18319725]
Downstream: E2F1 activates (+) BRCA1 by transcription regulation. Generated from Curie catalysis cre913 and reaction (re913) [Yang 2008, PMID 18660752] [Calzone 2008, PMID 18319725]
Downstream: E2F1 activates (+) CBX5 by transcription regulation. CDTYPE:UNKNOWN_TRANSITION
CELLDESIGNER_TYPE: TRANSCRIPTIONGenerated from Curie catalysis cre918 and reaction (re918) [Calzone 2008, PMID 18319725]
Downstream: E2F1 activates (+) GMNN by transcription regulation. Generated from Curie catalysis cre951 and reaction () [Calzone 2008, PMID 18319725]
Downstream: E2F1 activates (+) EZH2 by transcription regulation. Generated from Curie catalysis cre946 and reaction (re946) [Calzone 2008, PMID 18319725] [Bracken 2003, PMID 14532106]
Downstream: E2F1 activates (+) BCL2L11 by transcription regulation. Generated from Curie catalysis cre911 and reaction () [Calzone 2008, PMID 18319725]
Downstream: E2F1 activates (+) BIRC5 by transcription regulation. Generated from Curie catalysis cre912 and reaction () [Calzone 2008, PMID 18319725]
Downstream: E2F1 activates (+) FGFR2 by transcription regulation. Generated from Curie catalysis cre947 and reaction (re947) [Calzone 2008, PMID 18319725]
Downstream: E2F1 activates (+) H19 by transcription regulation. Generated from Curie catalysis cre952 and reaction () [Calzone 2008, PMID 18319725]
Downstream: E2F1 activates (+) HRK by transcription regulation. Generated from Curie catalysis cre953 and reaction () [Calzone 2008, PMID 18319725]
Downstream: E2F1 activates (+) EXOSC8 by transcription regulation. CDTYPE:UNKNOWN_TRANSITION
CELLDESIGNER_TYPE: TRANSCRIPTIONGenerated from Curie catalysis cre945 and reaction (re945) [Calzone 2008, PMID 18319725]
Downstream: E2F1 activates (+) E2F1 by transcription regulation. CDTYPE:UNKNOWN_TRANSITION
CELLDESIGNER_TYPE: TRANSCRIPTIONGenerated from Curie catalysis cre939 and reaction (re939) [Calzone 2008, PMID 18319725]
Downstream: E2F1 activates (+) E2F2 by transcription regulation. CDTYPE:UNKNOWN_TRANSITION
CELLDESIGNER_TYPE: TRANSCRIPTIONGenerated from Curie catalysis cre940 and reaction (re940) [Calzone 2008, PMID 18319725]
Downstream: E2F1 activates (+) MCM3 by transcription regulation. CDTYPE:UNKNOWN_TRANSITION
CELLDESIGNER_TYPE: TRANSCRIPTIONGenerated from Curie catalysis cre959 and reaction (re959) [Calzone 2008, PMID 18319725]
Downstream: E2F1 activates (+) PCNA by transcription regulation. Generated from Curie catalysis cre970 and reaction () [Kel AE 2001, PMID 11491305] [Calzone 2008, PMID 18319725]
Downstream: E2F1 activates (+) AURKB by transcription regulation. CDTYPE:UNKNOWN_TRANSITION
CELLDESIGNER_TYPE: TRANSCRIPTIONGenerated from Curie catalysis cre906 and reaction (re906) [Calzone 2008, PMID 18319725]
Downstream: E2F1 activates (+) DDX11 by transcription regulation. CDTYPE:UNKNOWN_TRANSITION
CELLDESIGNER_TYPE: TRANSCRIPTIONGenerated from Curie catalysis cre935 and reaction (re935) [Calzone 2008, PMID 18319725]
Downstream: E2F1 inhibits (-) PNRC2 by transcription regulation. Generated from Curie catalysis cre973 and reaction () [Calzone 2008, PMID 18319725]
Downstream: E2F1 activates (+) PMAIP1 by transcription regulation. Generated from Curie catalysis cre972 and reaction () [Calzone 2008, PMID 18319725]
Downstream: E2F1 activates (+) PFKFB* by transcription regulation. Generated from Curie catalysis cre971 and reaction () [Calzone 2008, PMID 18319725]
Downstream: E2F1 activates (+) RBL1 by transcription regulation. Generated from Curie catalysis cre981 and reaction () [Calzone 2008, PMID 18319725]
Downstream: E2F1 activates (+) RBM25 by transcription regulation. Generated from Curie catalysis cre982 and reaction () [Calzone 2008, PMID 18319725]
Downstream: E2F1 activates (+) RBBP8 by transcription regulation. CDTYPE:UNKNOWN_TRANSITION
CELLDESIGNER_TYPE: TRANSCRIPTIONGenerated from Curie catalysis cre980 and reaction () [Calzone 2008, PMID 18319725]
Downstream: E2F1 activates (+) PPP1R13B by transcription regulation. Generated from Curie catalysis cre976 and reaction () [Calzone 2008, PMID 18319725]
Downstream: E2F1 activates (+) PPARG by transcription regulation. Generated from Curie catalysis cre975 and reaction () [Calzone 2008, PMID 18319725]
Downstream: E2F1 activates (+) DHFR by transcription regulation. Generated from Curie catalysis cre936 and reaction (re936) [Calzone 2008, PMID 18319725]
Downstream: E2F1 activates (+) E2F6 by transcription regulation. Generated from Curie catalysis cre941 and reaction (re941) [Calzone 2008, PMID 18319725]
Downstream: E2F1 activates (+) BCL2 by transcription regulation. Generated from Curie catalysis cre909 and reaction () [Calzone 2008, PMID 18319725]
Downstream: E2F1 activates (+) E2F7 by transcription regulation. Generated from Curie catalysis cre942 and reaction (re942) [Calzone 2008, PMID 18319725]
Downstream: E2F1 inhibits (-) DIRAS3 by transcription regulation. Generated from Curie catalysis cre937 and reaction (re937) [Calzone 2008, PMID 18319725]
Downstream: E2F1 activates (+) DNMT1 by transcription regulation. Generated from Curie catalysis cre938 and reaction (re938) [Calzone 2008, PMID 18319725]
Downstream: E2F1 activates (+) EED by transcription regulation. Generated from Curie catalysis cre943 and reaction (re943) [Bracken 2003, PMID 14532106] [Calzone 2008, PMID 18319725]
Downstream: E2F1 activates (+) MXD3 by transcription regulation. Generated from Curie catalysis cre967 and reaction () [Calzone 2008, PMID 18319725]
Downstream: E2F1 activates (+) ATP5PF by transcription regulation. Generated from Curie catalysis cre905 and reaction () [Calzone 2008, PMID 18319725]
Downstream: E2F1 activates (+) NCAPD2 by transcription regulation. Generated from Curie catalysis cre931 and reaction (re931) [Calzone 2008, PMID 18319725]
Downstream: E2F1 activates (+) CDKN1A by transcription regulation. Generated from Curie catalysis cre926 and reaction ()
Elevated production of the locus product ARF [Calzone 2008, PMID 18319725]
Downstream: E2F1 activates (+) Cox IV* by transcription regulation. Generated from Curie catalysis cre932 and reaction (re932) [Calzone 2008, PMID 18319725]
Downstream: E2F1 activates (+) NPAT by transcription regulation. Generated from Curie catalysis cre968 and reaction () [Calzone 2008, PMID 18319725]
Downstream: E2F1 activates (+) CDKN2C by transcription regulation. Generated from Curie catalysis cre927 and reaction () [Calzone 2008, PMID 18319725]
Downstream: E2F1 activates (+) YBX3 by transcription regulation. Generated from Curie catalysis cre933 and reaction (re933) [Calzone 2008, PMID 18319725]
Downstream: E2F1 activates (+) AXIN2 by transcription regulation. Generated from Curie catalysis cre907 and reaction () [Calzone 2008, PMID 18319725]
Downstream: E2F1 activates (+) CDT1 by transcription regulation. Generated from Curie catalysis cre928 and reaction () [Yoshida 2004, PMID 14990995] [Liontos 2009, PMID 19541929] [Calzone 2008, PMID 18319725]
Downstream: E2F1 activates (+) CDKN2A by transcription regulation. Generated from Curie catalysis cre969 and reaction ()

CDKN2A- locus encodes 2 diff proteins: p14ARF, p16INK4 [Parisi T 2002, PMID 11883935] [Calzone 2008, PMID 18319725]
Downstream: E2F1 activates (+) BBC3 by transcription regulation. Generated from Curie catalysis cre908 and reaction () [Calzone 2008, PMID 18319725]
Downstream: E2F1 activates (+) CYCS by transcription regulation. Generated from Curie catalysis cre934 and reaction (re934) [Calzone 2008, PMID 18319725]
Downstream: E2F1 activates (+) carboxylesterase* by transcription regulation. Generated from Curie catalysis cre929 and reaction () [Calzone 2008, PMID 18319725]
Downstream: E2F1 inhibits (-) MYBL2 by transcription regulation. Generated from Curie catalysis cre964 and reaction () [Calzone 2008, PMID 18319725]
Downstream: E2F1 activates (+) APAF1 by transcription regulation. Generated from Curie catalysis cre902 and reaction () [Calzone 2008, PMID 18319725] [Moroni 2001, PMID 11389439]
Downstream: E2F1 activates (+) CDK1 by transcription regulation. Generated from Curie catalysis cre923 and reaction () [Sahin 2010, PMID 20224733] [Calzone 2008, PMID 18319725]
Downstream: E2F1 inhibits (-) MCL1 by transcription regulation. Generated from Curie catalysis cre958 and reaction () [Calzone 2008, PMID 18319725]
Downstream: E2F1 activates (+) MYB by transcription regulation. Generated from Curie catalysis cre963 and reaction () [Calzone 2008, PMID 18319725]
Downstream: E2F1 activates (+) MYC by transcription regulation. Generated from Curie catalysis cre965 and reaction () [Calzone 2008, PMID 18319725]
Downstream: E2F1 activates (+) CHEK2 by transcription regulation. Generated from Curie catalysis cre930 and reaction (re930) [Calzone 2008, PMID 18319725]
Downstream: E2F1 activates (+) CDC6 by transcription regulation. Generated from Curie catalysis cre924 and reaction () [Calzone 2008, PMID 18319725]
Downstream: E2F1 activates (+) DBF4 by transcription regulation. Generated from Curie catalysis cre903 and reaction () [Calzone 2008, PMID 18319725] [Nambiar 2008, PMID 18503552]
Downstream: E2F1 activates (+) CCNA2 by transcription regulation. Generated from Curie catalysis cre919 and reaction (re919) [Calzone 2008, PMID 18319725] [Zhang 2001, PMID 11420730]
Downstream: E2F1 activates (+) ATM by transcription regulation. Generated from Curie catalysis cre904 and reaction () [Calzone 2008, PMID 18319725]
Downstream: E2F1 activates (+) MYCN by transcription regulation. Generated from Curie catalysis cre966 and reaction () [Calzone 2008, PMID 18319725]
Downstream: E2F1 activates (+) CDC25A by transcription regulation. Generated from Curie catalysis cre925 and reaction () [Calzone 2008, PMID 18319725]
Downstream: E2F1 activates (+) EIF2AK2 by transcription regulation. Generated from Curie catalysis cre944 and reaction (re944) [Calzone 2008, PMID 18319725]
Downstream: E2F1 inhibits (-) BCL2 by transcription regulation. Generated from Curie catalysis cre910 and reaction () [Calzone 2008, PMID 18319725]
Downstream: E2F1 activates (+) GAB2 by transcription regulation. Generated from Curie catalysis cre950 and reaction () [Calzone 2008, PMID 18319725]
Downstream: E2F1 activates (+) TP53INP1 by transcription regulation [Hershko 2005, PMID 15706352]
Downstream: E2F1 activates (+) DAPK2 by transcription regulation [Britschgi 2008, PMID 18521079]
Downstream: E2F1 activates (+) CASP9 by transcription regulation. Generated from Curie catalysis cre917 and reaction () [Calzone 2008, PMID 18319725]
Downstream: E2F1 activates (+) ACTN4 by transcription regulation. Generated from Curie catalysis cre901 and reaction () [Calzone 2008, PMID 18319725]
Downstream: E2F1 activates (+) MCAM by transcription regulation. Generated from Curie catalysis cre957 and reaction () [Calzone 2008, PMID 18319725]
Downstream: E2F1 activates (+) MELK by transcription regulation. Generated from Curie catalysis cre962 and reaction () [Calzone 2008, PMID 18319725]
Downstream: E2F1 activates (+) CASP8 by transcription regulation. Generated from Curie catalysis cre916 and reaction () [Calzone 2008, PMID 18319725]
Downstream: E2F1 activates (+) CCND3 by transcription regulation. Generated from Curie catalysis cre921 and reaction () [Calzone 2008, PMID 18319725]
Downstream: E2F1 activates (+) MCM7 by transcription regulation. Generated from Curie catalysis cre960 and reaction () [Calzone 2008, PMID 18319725]
Downstream: E2F1 activates (+) CASP3 by transcription regulation. Generated from Curie catalysis cre914 and reaction () [Yang 2008, PMID 18660752] [Calzone 2008, PMID 18319725]
Downstream: E2F1 activates (+) XPC by transcription regulation [Lin 2009, PMID 19376752]
Downstream: E2F1 activates (+) DDB2 by transcription regulation [Prost 2007, PMID 17173070] [Lin 2009, PMID 19376752]
Downstream: E2F1 inhibits (-) FSHR by transcription regulation. Generated from Curie catalysis cre949 and reaction (re949) [Calzone 2008, PMID 18319725]
Downstream: E2F1 activates (+) LGALS1 by transcription regulation. Generated from Curie catalysis cre956 and reaction () [Calzone 2008, PMID 18319725]
Downstream: E2F1 activates (+) MCM10 by transcription regulation. Generated from Curie catalysis cre961 and reaction () [Calzone 2008, PMID 18319725]
Downstream: E2F1 activates (+) ACTG1 by transcription regulation. Generated from Curie catalysis cre900 and reaction () [Calzone 2008, PMID 18319725]
Downstream: E2F1 activates (+) CCNB1 by transcription regulation. Generated from Curie catalysis cre920 and reaction () [Calzone 2008, PMID 18319725] [Zhu 2004, PMID 15510213]
Downstream: E2F1 activates (+) CASP7 by transcription regulation. Generated from Curie catalysis cre915 and reaction () [Calzone 2008, PMID 18319725] [Yang 2008, PMID 18660752]
Downstream: E2F1 activates (+) CyclinE* by transcription regulation. Generated from Curie catalysis cre922 and reaction () [Calzone 2008, PMID 18319725]
Downstream: E2F1 activates (+) MIR20A by transcription regulation [Sylvestre 2007, PMID 17135249]
Downstream: E2F1 activates (+) PPM1D by transcription regulation [Hershko 2006, PMID 16912047]
Downstream: E2F1 activates (+) MAP3K5 by transcription regulation [Hershko 2006, PMID 16912047]
Downstream: E2F1 activates (+) PTTG1 by transcription regulation [Zhou 2009, PMID 19837943]
Downstream: E2F1 activates (+) RAD51 by transcription regulation [Shen 2007, PMID 17218262]
Downstream: E2F1 activates (+) KRT1 by transcription regulation [Liontos 2009, PMID 19541929] [Li 2006, PMID 17001603]
Downstream: E2F1 activates (+) HNRNPA3 by transcription regulation [Liontos 2009, PMID 19541929] [Li 2006, PMID 17001603]
Downstream: E2F1 activates (+) ADA by transcription regulation. No evidance for e2f1 consensus sequence in the promoter. [Ma 2002, PMID 11888208] [Liontos 2009, PMID 19541929]
Downstream: E2F1 activates (+) CALD1 by transcription regulation. opposit results in the two papers! should be check - maybe depends on the cell type and on tp53 presentation. [Li 2006, PMID 17001603] [Liontos 2009, PMID 19541929]
Downstream: E2F1 inhibits (-) HNRNPK by transcription regulation [Li 2006, PMID 17001603] [Liontos 2009, PMID 19541929]
Downstream: E2F1 activates (+) DTL by transcription regulation [Nakagawa 2008, PMID 18213392]
Downstream: E2F1 activates (+) XRCC1 by transcription regulation [Chen 2008, PMID 18348985]
Downstream: E2F1 activates (+) TP53 by physical interaction [Hsieh 2002, PMID 11739724]
Downstream: E2F1 activates (+) KAT2A by physical interaction [Guo 2011, PMID 20972224]
Downstream: E2F1 activates (+) HIC1 by transcription regulation [Jenal 2009, PMID 19491197]
Downstream: E2F1 activates (+) FGFR1 by transcription regulation [Kanai 2009, PMID 19303924]
Downstream: E2F1 activates (+) MIR17HG by transcription regulation [Sylvestre 2007, PMID 17135249]
Downstream: E2F1 activates (+) the regulation of EGR1 by NFkB Complex by transcription regulation, acting on RELA [Zheng 2009, PMID 19276347]
Downstream: E2F1 inhibits (-) HSPA5 by dephosphorylation [Racek 2008, PMID 18840615]
Downstream: E2F1 activates (+) TP73 by transcription regulation [Seelan RS 2002, PMID 11988839] [P?tzer 2007, PMID 17488475]
Downstream: E2F1 activates (+) MYBL2 by transcription regulation [Hanada 2006, PMID 16299810]
Downstream: E2F1 activates (+) CHEK1 by transcription regulation [Yang 2008, PMID 18660752]
Downstream: E2F1 activates (+) RPA2 by transcription regulation [Kalma Y 2001, PMID 11313881]
Downstream: E2F1 activates (+) POLA1 by transcription regulation [Kel AE 2001, PMID 11491305]
Interacts with: PA2G4 (Y2H) [PMID 11268000, 17145710]; ARID3A [PMID 9780002]; BRCA1 (IP) [PMID 16713569]; TRRAP (Y2H) [PMID 11418595, 17145710]; CCNA1 (Y2H) [PMID 11739724]; RB1 (Y2H) [PMID 11713253, 16249186, 17145710]; TOPBP1 [PMID 12697828, 14576432]; BTG3 (IP) [PMID 17690688]; PARP1 (IP) [PMID 14627987]; MCPH1 (IP) [PMID 18660752]; SPIB [PMID 12748276]; ALG1 (IP) [PMID 16616919]